peroxisome proliferator activated receptor promoter demethylation
Key event 228, AOP-Wiki

Level of organisation: Molecular
Cell type: hepatocyte
Component: process peroxisome proliferator activated receptor signaling pathway (GO:0035357), object peroxisome proliferator-activated receptor gamma (PR:000013058), action increased
Upstream events: Suppression, Constitutive androstane receptor, NR1I3
Downstream events: Up Regulation, CD36; Activation, SREBF1; Increased, Fatty acid influx; Activation of specific nuclear receptors, PPAR-gamma activation; Activation of PPAR
Taxa (evidence): mice (high), human (moderate), rat (moderate)

Part of:
- LXR activation leading to hepatic steatosis (AOP 34, as molecular initiating event)
- NR1I3 (CAR) suppression leading to hepatic steatosis (AOP 58, as molecular initiating event)
- Epigenetic modification of PPARG leading to adipogenesis (AOP 72, as molecular initiating event)
- Demethylation of PPAR promotor leading to vascular disrupting effects (AOP 510, as molecular initiating event)

How it works:
Biological state
The Peroxisome Proliferator Activated receptor γ (PPARγ) belongs to Peroxisome Proliferator Activated receptors (PPARs; NR1C) steroid/thyroid/retinoid receptor superfamily of transcription factors, which respond to specific ligands by altering gene expression in a cell-specific manner. The PPARγ gene contains three promoters that yield three isoforms, namely, PPAR-γ1, 2 and 3. PPAR-γ1 and γ3 RNA transcripts translate into the identical PPAR-γ1 protein.
Biological compartments
PPARγ is abundantly expressed in adipose tissue, promoting adipocyte differentiation, but is also present in various cells and tissues, for review see (Braissant et al. 1996). PPARγ expression is tissue dependent (L Fajas et al. 1997), (Lluis Fajas, Fruchart, and Auwerx 1998). PPARγ is most highly expressed in white adipose tissue and brown adipose tissue, where it is a master regulator of adipogenesis as well as a potent modulator of whole-body lipid metabolism and insulin sensitivity (Evans, Barish, and Wang 2004), (Tontonoz and Spiegelman 2008). Whereas PPARγ1 is expressed in many tissues, the expression of PPARγ2 is restricted to adipose tissue under physiological conditions but can be induced in other tissues by a high-fat diet (Saraf et al. 2012).
General role in biology
PPARγ is activated after the binding of natural ligands such as polyunsaturated fatty acids and prostaglandin metabolites. It can also be activated by synthetic ligands such as thiazolidinediones (TZDs) (rosiglitazone, pioglitazone or troglitazone) (Lehmann et al., 1995). PPARγ controls many vital processes such as glucose metabolism and inflammation as well as variety of developmental programs(Wahli & Desvergne, 1999), (Rotman et al., 2008), (Wahli & Michalik, 2012). This receptor itself is essential for developmental processes since targeted disruption of this gene results in embryo lethality, due in part to defective placental development, therefore modulation of PPARγ activity may impact endocrine regulated processes during development as well as later in life.

How it is measured or detected:
Methods that have been previously reviewed and approved by a recognized authority should be included in the Overview section above. All other methods, including those well established in the published literature, should be described here. Consider the following criteria when describing each method: 1. Is the assay fit for purpose? 2. Is the assay directly or indirectly (i.e. a surrogate) related to a key event relevant to the final adverse effect in question? 3. Is the assay repeatable? 4. Is the assay reproducible?
Binding of ligands to PPARγ is measured using binding assays in vitro and in silico, whereas the information about functional activation is derived from the transactivation using e.g. reporter assay with a reporter gene that demonstrates functional activation of a nuclear receptor by a specific compound. Binding of agonists within the ligand-binding site of PPARs causes a conformational change promoting binding to transcriptional coactivators. Conversely, binding of antagonists results in a conformation that favours the binding of corepressors (Yu & Reddy, 2007) (Viswakarma et al., 2010. Transactivation assays are performed using the transient or stably transfected cells with the PPARγ expression plasmid and a reporter plasmid, correspondingly. There are also other methods that have been used to measure PPARγ activity, such as the Electrophoretic Mobility Shift Assay (EMSA) or commercially available PPARγ transcription factor assay kits, see Table 1. The transactivation (stable transfection) assay provides the most applicable OECD Level 2 assay aimed at identifying the initiating event leading to adverse outcome (LeBlanc, Norris, & Kloas, 2011). Currently no internationally validated assays are available.
Key event | PPARγ activation
| What is measured? | Ligand Binding | | Transcriptional activity | | | |
Method/test category | molecular modelling | binding assay | transactivation reporter gene assay | | | transcription factor assay |
Method/test name | molecular modelling; docking | Scintillation proximity binding assay | luciferase reporter gene assay | | | PPARγ (mouse/rat) Reporter Assay Kit | Electrophoretic Mobility Shift Assay (EMSA)
Test environment | In silico | In vitro | In vitro | | | In vitro, ex vivo |
Test principle | Computational simulation of a candidate ligand binding to a receptor, Predicts the strength of association or binding affinity. | direct binding indicating the mode of action for PPARα/γ | Quantifying changes in luciferase expression in the treated reporter cells provides a sensitive surrogate measure of the changes in PPAR functional activity. | | | PPARγ once activated by a ligand, the receptor binds to a promoter element in the gene for target gene and activates its transcription. The bound (activated) to DNA PPAR is measured. |
Test outcome | A binding interaction between a small molecule ligand and an enzyme protein may result in activation or inhibition of the enzyme. If the protein is a receptor, ligand binding may result in agonism or antagonism | Assess the ability of compounds to bind to PPARγ. Identifies the modulators of PPARγ. | The changes in activity of reporter gene levels functionally linked to a PPAR-responsive element/promoter gives information about the activity of the PPAR activation. | | | Protein: DNA binding, DNA binding activity |
Test background | Predicts the preferred orientation of one molecule to a second when bound to each other to form a stable complex. Knowledge of the preferred orientation in turn may be used to predict the strength of association or binding affinity between two molecules using, for example, scoring functions. | This assay determines whether compounds interact directly with PPARγ. | PPARγ COS-1cell transactivation assay (transient transfection with human or mouse PPARγ expression plasmid and pHD(x3)-Luc reporter plasmid | (PPRE)3- luciferase reporter construct C2C12 | Proprietary rodent cell line expressing the mouse/rat PPARγ | Transcriptional activity of PPARγ can be assessed using commercially available kits like e.g. PPARγ transcription factor assay kit (Abcam, Cambridge, USA or Cayman Chemical, USA). | Gene regulation and determining protein: DNA interactions are the detected by the EMSA. EMSA can be used qualitatively to identify sequence-specific DNA-binding proteins (such as transcription factors) in crude lysates and, in conjunction with mutagenesis, to identify the important binding sequences within a given genes upstream regulatory region. EMSA can also be utilized quantitatively to measure thermodynamic and kinetic parameters.
Assay type | Quantitative | Qualitative | Quantitative | Quantitative | Quantitative | Quantitative | Quantitative
Application domain | Virtual screening | In vitro screening | In vitro Screening, functional studies activity (reported use: agonist) | | In vitro Screening functional activity (antagonist/agonist) | Functional studies | Functional studies
Source | Research/commercial | Research | Research | Research | commercial | commercial | Research/commercial
Ref | (Feige et al., 2007), (Kaya, Mohr, Waxman, & Vajda, 2006) | (Lapinskas et al., 2005), (Wu, Gao, & Wang, 2005) | (Maloney & Waxman, 1999) | (Feige et al., 2007) | Cayman, (Gijsbers et al. 2013) | Abcam[1] |
Table 1 Summary of the chosen methods to measure the PPARγ activation.

Taxonomic applicability:
PPARγ have been identified in frog (Xenopus laevis), mouse, human, rat, fish, hamster and chicken (Wahli & Desvergne, 1999).

References:
Barak, Y., Nelson, M. C., Ong, E. S., Jones, Y. Z., Ruiz-Lozano, P., Chien, K. R., … Evans, R. M. (1999). PPAR gamma is required for placental, cardiac, and adipose tissue development. Molecular Cell, 4(4), 585–95.
Braissant, O., Foufelle, F., Scotto, C., Dauça, M., & Wahli, W. (1996). Differential expression of peroxisome proliferator-activated receptors (PPARs): tissue distribution of PPAR-alpha, -beta, and -gamma in the adult rat. Endocrinology, 137(1), 354–66.
Burns, K. A., & Vanden Heuvel, J. P. (2007). Modulation of PPAR activity via phosphorylation. Biochimica et Biophysica Acta, 1771(8), 952–60. doi:10.1016/j.bbalip.2007.04.018
Fajas, L., Auboeuf, D., Raspé, E., Schoonjans, K., Lefebvre, A. M., Saladin, R., … Auwerx, J. (1997). The organization, promoter analysis, and expression of the human PPARgamma gene. The Journal of Biological Chemistry, 272(30), 18779–89.
Fajas, L., Fruchart, J.-C., & Auwerx, J. (1998). PPARγ3 mRNA: a distinct PPARγ mRNA subtype transcribed from an independent promoter. FEBS Letters, 438(1-2), 55–60. doi:10.1016/S0014-5793(98)01273-3
Feige, J. N., Gelman, L., Michalik, L., Desvergne, B., & Wahli, W. (2006). From molecular action to physiological outputs: peroxisome proliferator-activated receptors are nuclear receptors at the crossroads of key cellular functions. Progress in Lipid Research, 45(2), 120–59. doi:10.1016/j.plipres.2005.12.002
Feige, J. N., Gelman, L., Rossi, D., Zoete, V., Métivier, R., Tudor, C., … Desvergne, B. (2007). The endocrine disruptor monoethyl-hexyl-phthalate is a selective peroxisome proliferator-activated receptor gamma modulator that promotes adipogenesis. The Journal of Biological Chemistry, 282(26), 19152–66. doi:10.1074/jbc.M702724200
Gijsbers, Linda, Henriëtte D L M van Eekelen, Laura H J de Haan, Jorik M Swier, Nienke L Heijink, Samantha K Kloet, Hai-Yen Man, et al. 2013. “Induction of Peroxisome Proliferator-Activated Receptor Γ (PPARγ)-Mediated Gene Expression by Tomato (Solanum Lycopersicum L.) Extracts.” Journal of Agricultural and Food Chemistry 61 (14) (April 10): 3419–27. doi:10.1021/jf304790a.
Issemann, I., & Green, S. (1990). Activation of a member of the steroid hormone receptor superfamily by peroxisome proliferators. Nature, 347(6294), 645–650.
Kaya, T., Mohr, S. C., Waxman, D. J., & Vajda, S. (2006). Computational screening of phthalate monoesters for binding to PPARgamma. Chemical Research in Toxicology, 19(8), 999–1009. doi:10.1021/tx050301s
Lapinskas, P. J., Brown, S., Leesnitzer, L. M., Blanchard, S., Swanson, C., Cattley, R. C., & Corton, J. C. (2005). Role of PPARα in mediating the effects of phthalates and metabolites in the liver. Toxicology, 207(1), 149–163.
Le Maire, A., Grimaldi, M., Roecklin, D., Dagnino, S., Vivat-Hannah, V., Balaguer, P., & Bourguet, W. (2009). Activation of RXR-PPAR heterodimers by organotin environmental endocrine disruptors. EMBO Reports, 10(4), 367–73. doi:10.1038/embor.2009.8
LeBlanc, G., Norris, D., & Kloas, W. (2011). Detailed Review Paper State of the Science on Novel In Vitro and In Vivo Screening and Testing Methods and Endpoints for Evaluating Endocrine Disruptors, (178).
Lehmann, J. M., Moore, L. B., Smith-Oliver, T. A., Wilkison, W. O., Willson, T. M., & Kliewer, S. A. (1995). An Antidiabetic Thiazolidinedione Is a High Affinity Ligand for Peroxisome Proliferator-activated Receptor (PPAR ). Journal of Biological Chemistry, 270(22), 12953–12956. doi:10.1074/jbc.270.22.12953
Maloney, E. K., & Waxman, D. J. (1999). trans-Activation of PPARα and PPARγ by Structurally Diverse Environmental Chemicals. Toxicology and Applied Pharmacology, 161(2), 209–218.
Michalik, L., Zoete, V., Krey, G., Grosdidier, A., Gelman, L., Chodanowski, P., … Michielin, O. (2007). Combined simulation and mutagenesis analyses reveal the involvement of key residues for peroxisome proliferator-activated receptor alpha helix 12 dynamic behavior. The Journal of Biological Chemistry, 282(13), 9666–77. doi:10.1074/jbc.M610523200
Morán-Salvador, E., López-Parra, M., García-Alonso, V., Titos, E., Martínez-Clemente, M., González-Périz, A., … Clària, J. (2011). Role for PPARγ in obesity-induced hepatic steatosis as determined by hepatocyte- and macrophage-specific conditional knockouts. FASEB Journal : Official Publication of the Federation of American Societies for Experimental Biology, 25(8), 2538–50. doi:10.1096/fj.10-173716
Pereira-Fernandes, A., Demaegdt, H., Vandermeiren, K., Hectors, T. L. M., Jorens, P. G., Blust, R., & Vanparys, C. (2013). Evaluation of a screening system for obesogenic compounds: screening of endocrine disrupting compounds and evaluation of the PPAR dependency of the effect. PloS One, 8(10), e77481. doi:10.1371/journal.pone.0077481
ToxCastTM Data, US Environmental Protection Agency. http://www.epa.gov/ncct/toxcast/data.html.
Vanden Heuvel, J. P. (1999). Peroxisome proliferator-activated receptors (PPARS) and carcinogenesis. Toxicological Sciences : An Official Journal of the Society of Toxicology, 47(1), 1–8.
Viswakarma, N., Jia, Y., Bai, L., Vluggens, A., Borensztajn, J., Xu, J., & Reddy, J. K. (2010). Coactivators in PPAR-Regulated Gene Expression. PPAR Research, 2010. doi:10.1155/2010/250126
Wahli, W., & Desvergne, B. (1999). Peroxisome proliferator-activated receptors: nuclear control of metabolism. Endocrine Reviews, 20(5), 649–88.
Wu, B., Gao, J., & Wang, M. (2005). Development of a complex scintillation proximity assay for high-throughput screening of PPARgamma modulators. Acta Pharmacologica Sinica, 26(3), 339–44. doi:10.1111/j.1745-7254.2005.00040.x
Yu, S., & Reddy, J. K. (2007). Transcription coactivators for peroxisome proliferator-activated receptors. Biochimica et Biophysica Acta, 1771(8), 936–51. doi:10.1016/j.bbalip.2007.01.008